Pathway figure: Classical and “back-door” pathways of androgen biosynthesis
Paper: Dihydrotestosterone: Biochemistry, Physiology, and Clinical Implications of Elevated Blood Levels. Ronald S. Swerdloff, et al. Endocr Rev. 2017 Jun 1;38(3):220-254. PMC6459338, F3
Possible Homo sapiens genes, matched automatically to the figure's text: CYP11A1, STS, HSD17B3, AKR1C3, CYP17A1, HSD17B2, CYP19A1, SRD5A1, AKR1C1, AKR1C2, UGT2B15, UGT2B17, CYP7B1

Caption: The classical and “back-door” pathways of androgen biosynthesis. In the classical pathway (solid gray arrow), C21 precursors (pregnenolone and progesterone) are converted to the C19 adrenal androgens dehydroepiandrosterone (DHEA) and androstenedione by the sequential hydroxylase and lyase activities of CYP17A1. Circulating adrenal androgens [including dehydroepiandrosterone-sulfate (DHEA-S)] enter the prostate and can be converted to T by a series of reactions involving the activity of HSD3B, HSD17B, and aldo/keto reductase (AKR1C) enzymes. T is then converted to the potent androgen DHT by the activity of SRD5A. In the back-door pathway to DHT synthesis (short gray arrows), C21 precursors are first acted upon by SRD5A and the reductive 3α-hydroxysteroid dehydrogenase (3α-HSD) activity of AKR1C family members, followed by conversion to C19 androgens via the lyase activity of steroid 17α-monooxygenase (CYP17A) and subsequently to DHT by the action of HSD17B3 and an oxidative 3α-HSD enzyme. Redrawn from Mostaghel and Nelson ().
